A KEGG ortholog group

[Pathways]
Autophagy - other (map04136)
Autophagy - yeast (map04138)
Autophagy - animal (map04140)
Alzheimer disease (map05010)
Amyotrophic lateral sclerosis (map05014)
Huntington disease (map05016)
Spinocerebellar ataxia (map05017)
Pathways of neurodegeneration - multiple diseases (map05022)

[Functional classification]
KEGG Orthology (KO) > Brite Hierarchies > Protein families: genetic information processing > Membrane trafficking
KEGG Orthology (KO) > Brite Hierarchies > Protein families: genetic information processing > Mitochondrial biogenesis
Membrane trafficking > Autophagy > Autophagosome formation proteins > Atg18-Atg2 complex
Mitochondrial biogenesis > Mitochondrial quality control factors > Mitophagy factors > Autophagy-related proteins

This ortholog is autophagy-related protein 2.
KEGG ortholog K17906
Symbol: ATG2

[Genes in model organisms]
Homo sapiens (human): ATG2A, ATG2B
Mus musculus (house mouse): Atg2a, Atg2b
Drosophila melanogaster (fruit fly): Atg2
Caenorhabditis elegans (nematode): atg-2
Saccharomyces cerevisiae (budding yeast): ATG2
Arabidopsis thaliana (thale cress): ATG2
Rattus norvegicus (rat): Atg2b, Atg2a
Danio rerio (zebrafish): atg2b, atg2a
Schizosaccharomyces pombe (fission yeast): atg2
Oryza sativa japonica (Japanese rice): 4340716

[Cross-references]
TC: 9.A.15.1

[References]
Wang CW et al. Apg2 is a novel protein required for the cytoplasm to vacuole targeting, autophagy, and pexophagy pathways. J Biol Chem 276:30442-51 (2001) doi:10.1074/jbc.M102342200
Velikkakath AK et al. Mammalian Atg2 proteins are essential for autophagosome formation and important for regulation of size and distribution of lipid droplets. Mol Biol Cell 23:896-909 (2012) doi:10.1091/mbc.E11-09-0785
